A drug

## Properties
* Formula: C15H13ClN2
* Exact mass: 256.0767
* Mol weight: 256.73

## Efficacy
* Antifungal, Ergosterol biosynthesis inhibitor

## Targets
* sterol 14alpha-demethylase

## Pathways of the targets
* Steroid biosynthesis (ko00100)

## Class
* Antifungal
* DG01883  Imidazole antifungal

The drug described above: Chlormidazole (INN)
KEGG drug D02557

## Classification
* Anatomical Therapeutic Chemical (ATC) classification > D DERMATOLOGICALS > D01 ANTIFUNGALS FOR DERMATOLOGICAL USE > D01A ANTIFUNGALS FOR TOPICAL USE > D01AC Imidazole and triazole derivatives > D01AC04 Chlormidazole
* Drug groups > Antifungal > DG01883  Imidazole antifungal > DG00364  Chlormidazole
* Antimicrobials > Antifungals > Ergosterol biosynthesis inhibitor > Imidazole

## Comment
* Imidazole derivative
* ATC code: D01AC04
* Chemical structure group: DG00364

## Cross-references
* CAS: 3689-76-7
* PubChem: 17396728
* LigandBox: D02557
* NIKKAJI: J8.211B
